Automatic matches of the figure's words to Homo sapiens gene names (unchecked): ACE, STAT3, EGFR, MPO, BCL2L1, F2, FPR2, BDKRB2, CASP3

Caption: Key network of “drug-component-target-biological process- signaling pathway” (P < 0.05)
Paper: Therapeutic mechanism of Toujie Quwen granules in COVID-19 based on network pharmacology. Ying Huang, et al. BioData Min. 2020;13:15. PMC7512049, F8
Pathway figure: Key network of “drug-component-target-biological process- signaling pathway” (P < 0.05)
